Protoporphyrin-IX biosynthesis in Staphylococcus aureus (strain USA300)

Class: Porphyrin-containing compound metabolism

Sub-pathway: 5-aminolevulinate from L-glutamyl-tRNA(Glu)
Step 1 of 2: Glutamyl-tRNA reductase, gene hemA (SAUSA300_1619), UniProt Q2FG64, EC 1.2.1.70
  (S)-4-amino-5-oxopentanoate + tRNA(Glu) + NADP(+) = L-glutamyl-tRNA(Glu) + NADPH + H(+) [RHEA:12344]
  Evidence for the pathway: by sequence model
Step 2 of 2: Glutamate-1-semialdehyde 2,1-aminomutase 1, gene hemL1 (SAUSA300_1614), UniProt Q2FG69, EC 5.4.3.8
  (S)-4-amino-5-oxopentanoate = 5-aminolevulinate [RHEA:14265]
  Cofactors: pyridoxal 5'-phosphate
  Location: Cytoplasm
  Evidence for the pathway: by sequence model
Step 2 of 2: Glutamate-1-semialdehyde 2,1-aminomutase 2, gene hemL2 (SAUSA300_1845), UniProt Q2FFN1, EC 5.4.3.8
  (S)-4-amino-5-oxopentanoate = 5-aminolevulinate [RHEA:14265]
  Cofactors: pyridoxal 5'-phosphate
  Location: Cytoplasm
  Evidence for the pathway: by sequence model

Sub-pathway: coproporphyrinogen-III from 5-aminolevulinate
Step 2 of 4: Porphobilinogen deaminase, gene hemC (SAUSA300_1617), UniProt Q2FG66, EC 2.5.1.61
  4 porphobilinogen + H2O = hydroxymethylbilane + 4 NH4(+) [RHEA:13185]
  Cofactors: dipyrromethane
  Evidence for the pathway: by sequence model
Step 4 of 4: Uroporphyrinogen decarboxylase, gene hemE (SAUSA300_1783), UniProt Q2FFR2, EC 4.1.1.37
  uroporphyrinogen III + 4 H(+) = coproporphyrinogen III + 4 CO2 [RHEA:19865]
  Location: Cytoplasm
  Evidence for the pathway: by sequence model
